CscR regulon
Bifidobacterium breve DSM 20213, RegPrecise 3

Biological process: Sucrose utilization
Effector: Sucrose
Regulator family: LacI
Regulator locus tag: BIFBRE_00578
Regulog: CscR - Bifidobacteria
Regulator type: Transcription factor
Size: 2 genes in 1 operons
Method: comparative genomics reconstruction; positions are relative to the first gene's start codon

Regulated operons:
Operon cscB-cscA
  Sites: GACGTCAATCGATTGACGTA at -128 (score 7.1); GACGTAAATCGATTGACGTC at -114 (score 6.8)
  cscB (BIFBRE_00577): Sucrose permease, major facilitator superfamily
  cscA (BIFBRE_00576): Sucrase (EC 3.2.1.26)
